Protein complexes predicted from mass spectrometry experiments, hu.MAP 3.0, confidence level 6 of 6 (1 is the highest)
Organism: Homo sapiens

Complex 12601.1: RCCD1, GLI3, TBCC, RADX, PI4K2B, C5orf34
Complex 12602.1: SLC11A2, CTXN1, PAQR7, G6PC3, SLC52A2
Complex 12603.1: SYNGR3, KLRC2, LHFPL2, KIAA1586
Complex 12604.1: ATG2A, SCYL3, ATG2B, HDAC11, WDR45
Complex 12605.1: PRICKLE4, METAP1D, MARF1
Complex 12606.1: POU3F1, SELENOM, ASPN
Complex 12607.1: BNC1, TRIM14, PPP4R3B, TCHHL1, PPP4R4
Complex 12608.1: RGS9BP, RBP7, PRELID1
Complex 12609.1: TPPP2, OTUD6B, BTBD2
Complex 12610.1: UBFD1, PAK2, NANP, XPNPEP1
Complex 12611.1: BCLAF3, CD8A, ANKDD1A, TASOR2, SLF2, SMC5, EID3, SIMC1, NSMCE1, ESAM, ZNF597, NSMCE2, NSMCE3, SMC6, MPHOSPH8, SLF1, NSMCE4A
Complex 12612.1: CRIP2, SSX1
Complex 12613.1: HRH1, OCIAD2, TSPAN14, RIN3, TMEM54, DMAC1, SPRY4, ADGRE2
Complex 12614.1: EEF2K, FKBP6, USP19, OSBP, PDE4A, NXNL2, CDC37L1, OSBP2
Complex 12615.1: WTIP, TRIP6, PTPN21, EFL1, SLFN12, ZBTB10, AJUBA, ZNF576, PDLIM7, ZBTB40, LIMD1
Complex 12616.1: NPHP1, RPGRIP1L, TRAIP
Complex 12617.1: NDUFB2, FAM185A, NDUFAF2
Complex 12618.1: SYT5, SYT1, AFF3, VLDLR, SYT2, TRMT10A, MCTS1
Complex 12619.1: CSTA, KRT4
Complex 12620.1: TNFAIP3, VEPH1, OTUD5
Complex 12621.1: COX7A2L, UQCRQ, MT-CYB, COX6C, COX5B, COX6A1, COX4I1, COX7A2, COX6B1, UQCRB, COX5A, UQCRC2, COX7A1, UQCRC1, UQCRFS1, LYRM7, TMEM220, COX4I2, CASD1, PTGES2, PLGRKT, GPR34
Complex 12622.1: MTSS1, MTSS2
Complex 12623.1: SLC16A7, DDC, BSG
Complex 12624.1: CST7, GALC, ITIH3
Complex 12625.1: CACNB4, ZFY, CACNB3, CACNB1, CACNB2
Complex 12626.1: TMEM97, B3GNT4, PCDHB8, PCDHB10, MYRF, PCDHB9, PCDHB5, PCDHB4, PCDHB2, PCDHB13
Complex 12627.1: TRAF3IP2, BCAR3, BCAR1, NEDD9, BEX5, CCDC25, SH2D3C
Complex 12628.1: TSHZ3, TSHZ1, TSHZ2
Complex 12629.1: E9PL57, KIN, IMPDH2, ACYP2, IMPDH1, IGFALS, WDR25, QTGAL, ATG4D, MAP4K3, PAQR4, ARHGEF39, ARRDC2, ANKRD9, HSPBAP1, SLC25A44, GUCD1, FCRL3, METTL22, SLC25A39, TRIM6, SLC25A32, SETD4
Complex 12630.1: ANKK1, NME7
Complex 12631.1: DFFA, DFFB, OC90, PIP4P2, TSPYL4
Complex 12632.1: TMED8, GPR34, MAFB
Complex 12633.1: PDE6D, UBL3, ARL3, RAB28, TBC1D10A, INPP5E
Complex 12634.1: MSC, CRIP2, SSX1
Complex 12635.1: AKAP6, CST9, PCP2, TMEM38A
Complex 12636.1: RGS10, SKI, SKIL, SMAD4, JMJD1C, SMAD2, MPND
Complex 12637.1: CDH17, FSD1, PCDH18
Complex 12638.1: SLC16A10, CNDP1, CNDP2
Complex 12639.1: C4orf46, ACSBG2, KIF2B
Complex 12640.1: TYSND1, JOSD2, TEKT3
